Curated chemical-gene interactions, Comparative Toxicogenomics Database
Organism: Canis lupus familiaris

Interactions in context:
- the compound inhibits the reaction [Hydrogen Peroxide results in increased expression of CLDN4 protein] (PMID 23816505)
- the compound inhibits the reaction [Sodium Chloride results in increased expression of CLDN4 protein] (PMID 23816505)
- the compound inhibits the reaction [Sodium Chloride promotes the reaction [SP1 protein binds to JUN protein]] (PMID 23816505)
- the compound inhibits the reaction [Hydrogen Peroxide results in increased phosphorylation of MAPK1 protein] (PMID 23816505)
- the compound inhibits the reaction [Sodium Chloride results in increased phosphorylation of MAPK1 protein] (PMID 23816505)
- the compound inhibits the reaction [Hydrogen Peroxide results in increased phosphorylation of MAPK3 protein] (PMID 23816505)
- the compound inhibits the reaction [Sodium Chloride results in increased phosphorylation of MAPK3 protein] (PMID 23816505)
- the compound inhibits the reaction [Sodium Chloride results in increased expression of SP1 protein] (PMID 23816505)

Compound: U 0126 (MeSH C113580)
